Enzyme: tyramine N-feruloyltransferase
EC 2.3.1.110
Class: Transferases > Acyltransferases > Transferring groups other than aminoacyl groups
Systematic name: feruloyl-CoA:tyramine N-(hydroxycinnamoyl)transferase
Also called: tyramine N-feruloyl-CoA transferase; feruloyltyramine synthase; feruloyl-CoA tyramine N-feruloyl-CoA transferase; tyramine feruloyltransferase

Reaction
  feruloyl-CoA + tyramine = CoA + N-feruloyltyramine

Reactions in KEGG
  Feruloyl-CoA + Tyramine <=> CoA + N-Feruloyltyramine (R02385)

Substrates
  feruloyl-CoA; tyramine

Products
  CoA; N-feruloyltyramine

Comment
  Cinnamoyl-CoA, 4-coumaroyl-CoA and sinapoyl-CoA can also act as donors, and some aromatic amines can act as acceptors.

Orthologs
  tyramine N-feruloyltransferase (THT, K22246)

History
  EC 2.3.1.110 created 1989

References
  Negrel J and Martin C. The biosynthesis of feruloyltyramine in Nicotiana tabacum. Phytochemistry 23:2797-2801 (1984)
